Bidkhori2012 - EGFR signalling in NSCLC (BioModels BIOMD0000000453) (part 1 of 2)

Organism: cellular organisms
Publication: PMID 23133538
Annotated as: GO:0007173, DOID:3908

Bidkhori2012 - EGFR signalling in NSCLC
The paper describes and compares two models on EGFR signalling between normal and NSCLC cells. Moreover, it is shown that ERK (MAPK), STAT and Akt factor's activation pattern are different between normal and NSCLA models. This model corresponds to EGFR signalling in NSCLA cells.
Created by The MathWorks, Inc. SimBiology tool, Version 3.3
This model is described in the article:
Modeling of tumor progression in NSCLC and intrinsic resistance to TKI in loss of PTEN expression.
Bidkhori G, Moeini A, Masoudi-Nejad A
PloS one [2012, 7(10):e48004]
Abstract:
EGFR signaling plays a very important role in NSCLC. It activates Ras/ERK, PI3K/Akt and STAT activation pathways. These are the main pathways for cell proliferation and survival. We have developed two mathematical models to relate to the different EGFR signaling in NSCLC and normal cells in the presence or absence of EGFR and PTEN mutations. The dynamics of downstream signaling pathways vary in the disease state and activation of some factors can be indicative of drug resistance. Our simulation denotes the effect of EGFR mutations and increased expression of certain factors in NSCLC EGFR signaling on each of the three pathways where levels of pERK, pSTAT and pAkt are increased. Over activation of ERK, Akt and STAT3 which are the main cell proliferation and survival factors act as promoting factors for tumor progression in NSCLC. In case of loss of PTEN, Akt activity level is considerably increased. Our simulation results show that in the presence of erlotinib, downstream factors i.e. pAkt, pSTAT3 and pERK are inhibited. However, in case of loss of PTEN expression in the presence of erlotinib, pAkt level would not decrease which demonstrates that these cells are resistant to erlotinib.

Compartments: unnamed (size 1) GO:0005623

Species
- EGF: symbol mwe2fff28d_182c_4a1c_9882_f17774c0958a; initial 0.0081967; UniProt P01133 EGF
- EGFR: symbol mw93907b2d_53db_4080_9e3f_3eb304441ab9; initial 1; UniProt P00533 EGFR
- EGF-EGFR: symbol mw7eacabf9_d68c_491a_aba2_ec0809a8ecc8; initial 0; UniProt P01133 EGF; UniProt P00533 EGFR
- EGF-EGFR2: symbol mwa8f2e7b2_0927_4ab4_a817_dddc43bb4fa3; initial 0; UniProt P01133 EGF; UniProt P00533 EGFR
- pEGF-EGFR2: symbol mwbfcf6773_1915_432c_b1d2_1f246094cc74; initial 0; UniProt P01133 EGF; UniProt P00533 EGFR
- cbl: symbol mw19122f7d_f92e_4dc0_922f_6b681db65b0b; initial 0.8; UniProt P22681 CBL
- Shc: symbol mw3c2e1b43_29ca_491a_93e9_c723a993d6fb; initial 1; UniProt P98077 SHC2
- pEGF-EGFR2-Shc: symbol mw5198d3c2_879c_4f0d_b4f8_cd40efe0b1cf; initial 0; UniProt P01133 EGF; UniProt P00533 EGFR; UniProt P98077 SHC2
- SHP: symbol mwe57c3282_5935_405c_8c0b_7fadb7a5de17; initial 0.2; UniProt Q15466 NR0B2
- pEGF-EGFR2-SHP2: symbol mw954e8fcb_ac0a_459d_8878_f19080208a17; initial 0; UniProt P01133 EGF; UniProt P00533 EGFR; UniProt Q15466 NR0B2
- pEGF-EGFR2-pShc: symbol mwa98802cb_c977_4fe0_9e67_5000904c2c36; initial 0; UniProt P01133 EGF; UniProt P00533 EGFR; UniProt P98077 SHC2
- pShc: symbol mwa0349407_8187_48fc_9e94_5698ccc4e06d; initial 0; UniProt P98077 SHC2
- pShc-SHP2: symbol mwf9999977_6f0e_4e35_9b73_75587f3448e9; initial 0; UniProt P98077 SHC2; UniProt Q15466 NR0B2
- Grb2: symbol mwf430a579_ecbf_48ba_80c2_06e455808f2a; initial 1; UniProt P62993 GRB2
- pEGF-EGFR2-pShc-Grb2: symbol mw504578d8_96c3_471f_8a7e_8c14e7535d3d; initial 0; UniProt P01133 EGF; UniProt P00533 EGFR; UniProt P98077 SHC2; UniProt P62993 GRB2
- pEGF-EGFR2-pShc-Grb2-SHP2: symbol mw45ab688a_6467_4a3e_a779_2118fa84d69e; initial 0; UniProt P01133 EGF; UniProt P00533 EGFR; UniProt P98077 SHC2; UniProt Q15466 NR0B2; UniProt P62993 GRB2
- SOS: symbol mw9dcaa655_a755_426e_a3fa_1ad7c3c45575; initial 0.3; UniProt Q07889 SOS1
- pEGF-EGFR2-pShc-Grb2-SOS: symbol mwfbda4e09_0cbb_49bc_ae69_f88b7a79ed21; initial 0; UniProt P01133 EGF; UniProt P00533 EGFR; UniProt P98077 SHC2; UniProt P62993 GRB2; UniProt Q07889 SOS1
- pEGF-EGFR2-pShc-Grb2-SOS-cbl: symbol mwb1bc2058_e6d8_4680_9e6c_d27bb366cde0; initial 0; UniProt P01133 EGF; UniProt P00533 EGFR; UniProt P98077 SHC2; UniProt P62993 GRB2; UniProt Q07889 SOS1; UniProt P22681 CBL
- Grb2-SOS: symbol mw1093b3af_1864_4ba3_a541_6009a9921282; initial 0; UniProt P62993 GRB2; UniProt Q07889 SOS1
- pEGF-EGFR2-Grb2: symbol mwd9462e5b_a272_4b66_ab66_fde9266b1a43; initial 0; UniProt P01133 EGF; UniProt P00533 EGFR; UniProt P62993 GRB2
- pEGF-EGFR2-Grb2-SHP2: symbol mw925b938a_fe73_4664_ba6f_e72e57780891; initial 0; UniProt P01133 EGF; UniProt P00533 EGFR; UniProt Q15466 NR0B2; UniProt P62993 GRB2
- pEGF-EGFR2-Grb2-SOS: symbol mwf8cc7834_bf4f_4ccd_8235_d0890badf0f6; initial 0; UniProt P01133 EGF; UniProt P00533 EGFR; UniProt P62993 GRB2; UniProt Q07889 SOS1
- pEGF-EGFR2-Grb2-SOS-cbl: symbol mw481cd12b_61ba_44e5_93bf_8b88c6c4a4e7; initial 0; UniProt P01133 EGF; UniProt P00533 EGFR; UniProt P62993 GRB2; UniProt Q07889 SOS1; UniProt P22681 CBL
- Ras-GDP: symbol mw8f5a7b5c_ca4c_4a4c_85b1_e5d640c426bf; initial 0.3; CHEBI:17552; UniProt P01112 HRAS
- pEGF-EGFR2-pShc-Grb2-SOS-Ras-GDP: symbol mwf40d6176_abfc_4a30_886f_83a19fcffc48; initial 0; CHEBI:17552; UniProt P01133 EGF; UniProt P00533 EGFR; UniProt P98077 SHC2; UniProt Q15466 NR0B2; UniProt P62993 GRB2; UniProt Q07889 SOS1; UniProt P01112 HRAS
- Ras-GTP: symbol mwa54a9c38_c98b_45e5_8432_4119fb777e44; initial 0; CHEBI:15996; UniProt P01112 HRAS
- pEGF-EGFR2-Grb2-SOS-Ras-GDP: symbol mw28464aad_8013_4a23_ae09_a406954859a6; initial 0; CHEBI:17552; UniProt P01133 EGF; UniProt P00533 EGFR; UniProt P62993 GRB2; UniProt Q07889 SOS1; UniProt P01112 HRAS
- Ras-GAP: symbol mw7cff9a0e_094d_498e_bf7f_7b162c61d63a; initial 0.1; UniProt P01112 HRAS; UniProt P20936 RASA1
- Ras-GTP-Ras-GAP: symbol mwdf82303e_323f_4c51_a858_56a59233cd98; initial 0; CHEBI:15996; UniProt P01112 HRAS; UniProt P20936 RASA1
- pEGF-EGFR2-Ras-GAP: symbol mwd39388fd_4f85_4d1c_b2a3_37857c595a2d; initial 0; UniProt P01133 EGF; UniProt P00533 EGFR; UniProt P01112 HRAS; UniProt P20936 RASA1
- pEGF-EGFR2-Ras-GAP-Ras-GTP: symbol mwd7bf31ba_b05c_4c45_bb2f_6a2468a2a507; initial 0; CHEBI:15996; UniProt P01133 EGF; UniProt P00533 EGFR; UniProt P01112 HRAS; UniProt P20936 RASA1
- pEGF-EGFR2-Ras-GAP-SHP2: symbol mwbf5cb039_b830_4282_aa22_a3dda6272ec1; initial 0; UniProt P01133 EGF; UniProt P00533 EGFR; UniProt Q15466 NR0B2; UniProt P01112 HRAS; UniProt P20936 RASA1
- Raf1: symbol mw66ac98c4_7e7b_4071_954d_43eb17584220; initial 0.5; UniProt P04049 RAF1
- Raf1-Ras-GTP: symbol mw83de7813_4941_45a6_a320_a551165bf22a; initial 0; CHEBI:15996; UniProt P01112 HRAS; UniProt P04049 RAF1
- Raf1active: symbol mwaff92910_ed3d_40b9_a29c_e4866167e828; initial 0; UniProt P04049 RAF1
- MEK: symbol mw0834731b_0477_4217_a53b_30cef851191b; initial 0.68; UniProt Q02750 MAP2K1
- Raf1active-MEK: symbol mw4628f984_eb87_4922_9760_4975095ce6eb; initial 0; UniProt P04049 RAF1; UniProt Q02750 MAP2K1
- pMEK: symbol mw9b25f809_18a1_4c14_8f4b_cf18e6d93c28; initial 0; UniProt Q02750 MAP2K1
- Raf1active-pMEK: symbol mw12ba4000_d452_420c_be63_96d2848aca32; initial 0; UniProt P04049 RAF1; UniProt Q02750 MAP2K1
- ppMEK: symbol mwf816df4c_4593_4d23_990f_0d7c15ddde5d; initial 0; UniProt Q02750 MAP2K1
- ERK: symbol mw7e23b961_186b_47a0_a8b5_5e9957766792; initial 0.8; UniProt P28482 MAPK1
- ppMEK-ERK: symbol mwcedf8ecd_67bd_4b91_aa04_d58782dec2a4; initial 0; UniProt Q02750 MAP2K1; UniProt P28482 MAPK1
- pERK: symbol mwcc894c94_0ddf_42cc_913e_cdcc4d471d94; initial 0; UniProt P28482 MAPK1
- ppMEK-pERK: symbol mw6cb74b27_ffef_49bb_8ffb_622d552caa9e; initial 0; UniProt Q02750 MAP2K1; UniProt P28482 MAPK1
- ppERK: symbol mwd784228d_0cb5_468a_ac70_02d8f04b3d9c; initial 0; UniProt P28482 MAPK1
- Pase: symbol mwbaaeb210_4806_4076_9d60_219f4ed945b6; initial 0.5; UniProt P28562 DUSP1
- Raf1active-Pase: symbol mw19a33ad5_5ba4_46c7_84eb_c1287f02bcd5; initial 0; UniProt P04049 RAF1; UniProt P28562 DUSP1
- Pase2: symbol mwf9e2a044_7774_400b_a74e_a111b4a21f30; initial 0.02; UniProt Q13115 DUSP4
- ppMEK-Pase2: symbol mwcb572fe2_c3ac_40e7_8141_da7d55fce18a; initial 0; UniProt Q02750 MAP2K1; UniProt Q13115 DUSP4
- pMEK-Pase2: symbol mwa0acc0ac_5fac_4a42_a3be_e36db44994b0; initial 0; UniProt Q02750 MAP2K1; UniProt Q13115 DUSP4
- Pase3: symbol mwd087f76b_65dc_47f1_ba21_c43774457686; initial 0.002; UniProt Q16828 DUSP6
- pERK-Pase3: symbol mw35f5adaa_d1c0_433c_817d_76e317f4cb15; initial 0; UniProt P28482 MAPK1; UniProt Q16828 DUSP6
- ppERK-Pase3: symbol mwa7e3103a_6394_472c_b0f4_8ed527f68604; initial 0; UniProt P28482 MAPK1; UniProt Q16828 DUSP6
- ppERK-pEGF-EGFR2-pShc-Grb2-SOS: symbol mw5babe3d5_a9af_4dfd_ac01_35474ef64af2; initial 0; UniProt P01133 EGF; UniProt P00533 EGFR; UniProt P98077 SHC2; UniProt P62993 GRB2; UniProt Q07889 SOS1; UniProt P28482 MAPK1
- pSOS: symbol mw31ac308f_da36_4f73_830f_67f3e5b945d9; initial 0; UniProt Q07889 SOS1
- ppERK-pEGF-EGFR2-Grb2-SOS: symbol mw31261227_9cd6_4059_a0bb_04dbf4888080; initial 0; UniProt P01133 EGF; UniProt P00533 EGFR; UniProt P62993 GRB2; UniProt Q07889 SOS1; UniProt P28482 MAPK1
- ProEGFR: symbol mw0a0ca6ba_cb28_44c7_a0c0_1593cb720966; initial 1; UniProt P00533 EGFR
- pEGF-EGFR2-pShc-Grb2-SOS-cbl-EPn: symbol mw06b8aada_c92a_48eb_8ee7_af3778cfe62f; initial 0; UniProt P01133 EGF; UniProt P00533 EGFR; UniProt P98077 SHC2; UniProt P62993 GRB2; UniProt Q07889 SOS1; UniProt P22681 CBL; UniProt Q9Y6I3 EPN1
- EPn: symbol mwb2366216_0b3c_4f28_8303_fec92c68dd57; initial 0.5; UniProt Q9Y6I3 EPN1
- pEGF-EGFR2-Grb2-SOS-cbl-EPn: symbol mw1d5948e7_5504_4224_9d71_227911b4f1ee; initial 0; UniProt P01133 EGF; UniProt P00533 EGFR; UniProt P62993 GRB2; UniProt Q07889 SOS1; UniProt P22681 CBL; UniProt Q9Y6I3 EPN1
- pEGF-EGFR2-cbl: symbol mwec1b368b_8f73_47eb_9636_9956389836eb; initial 0; UniProt P01133 EGF; UniProt P00533 EGFR; UniProt P22681 CBL
- pEGF-EGFR2-cbl-EPn: symbol mwa455ec7e_1a12_4659_95a2_a5695d09ca60; initial 0; UniProt P01133 EGF; UniProt P00533 EGFR; UniProt P22681 CBL; UniProt Q9Y6I3 EPN1
- PI3K: symbol mw2ba1db9a_4483_44fa_a3a2_b4a5ea66898c; initial 0.4; UniProt Q8NEB9 PIK3C3; UniProt O00459 PIK3R2
- pEGF-EGFR2-PI3K: symbol mw0dc4e5eb_4366_4799_bebc_cfcffe5c06f5; initial 0; UniProt P01133 EGF; UniProt P00533 EGFR; UniProt Q8NEB9 PIK3C3; UniProt O00459 PIK3R2
- pEGF-EGFR2-pPI3K: symbol mw1e591998_65c0_484e_8a3b_537a38d94de1; initial 0; UniProt P01133 EGF; UniProt P00533 EGFR; UniProt Q8NEB9 PIK3C3; UniProt O00459 PIK3R2
- pPI3K: symbol mw78e207c4_4faf_4b48_8e22_1ee666e9cc4c; initial 0; UniProt Q8NEB9 PIK3C3; UniProt O00459 PIK3R2
- TP4: symbol mwfc4a9c3d_3ebb_4033_8b7d_f4d7613d2078; initial 0.2; UniProt O15357 INPPL1
- TP4-pPI3K: symbol mwbd6bb050_89bd_41df_8cea_d2e1fb77bafe; initial 0; UniProt Q8NEB9 PIK3C3; UniProt O00459 PIK3R2; UniProt O15357 INPPL1
- TP4-PI3K: symbol mw7033dfd6_53c5_433b_a132_f8cb34dea20f; initial 0; UniProt Q8NEB9 PIK3C3; UniProt O00459 PIK3R2; UniProt O15357 INPPL1
- PIP2: symbol mwb561d9f3_a9ed_4bdb_8d40_87be5cc3237a; initial 0.5; CHEBI:37328
- pPI3K-PIP2: symbol mw014cc419_b720_4b90_9192_2ec6e706c87d; initial 0; CHEBI:37328; UniProt Q8NEB9 PIK3C3; UniProt O00459 PIK3R2
- PIP3: symbol mwd7f41594_8377_4e2e_9528_45d5a82ffdb4; initial 0; PubChem 24755492
- Akt: symbol mwcef73e0e_d195_4077_ae71_723664ee1602; initial 0.2; UniProt P31751 AKT2
- Aktm: symbol mw62bf5275_ce02_4e86_b3b6_3f87a335e1de; initial 0; UniProt P31751 AKT2
- PDK1: symbol mw6e01967b_3e2a_433d_bec6_9f9cf3ba243c; initial 0.1; UniProt O15530 PDPK1
- Aktm-PDK1: symbol mw6353aa36_d4a4_4254_8a1f_1f7f571d4233; initial 0; UniProt P31751 AKT2; UniProt O15530 PDPK1
- pAktm-PDK1: symbol mwc1935afc_56b1_4a87_923c_ae6d82455d80; initial 0; UniProt P31751 AKT2; UniProt O15530 PDPK1
- pAktm: symbol mw3d81860d_d786_4fcc_b8bb_64f1a2d7739d; initial 0; UniProt P31751 AKT2
- pAkt: symbol mw16796ffe_4764_4a9f_942e_149f42c1cd28; initial 0; UniProt P31751 AKT2
- pAkt-Takt: symbol mwa6e82fc9_a0ce_461c_93c8_17f3c807c1a1; initial 0; CHEBI:16541; UniProt P31751 AKT2
- Akt-Takt: symbol mw236a3250_4c96_4f6e_b94c_ab3d12852801; initial 0; CHEBI:16541; UniProt P31751 AKT2
- Takt: symbol mw11a8b702_b8ac_4513_b4aa_063e51089812; initial 0.1; CHEBI:16541
- pAktm-Takt: symbol mw1a0cb97a_b657_430b_963c_92217f643081; initial 0; CHEBI:16541; UniProt P31751 AKT2
- Aktm-Takt: symbol mw9b937ca3_0d82_46d5_8f5a_0f9701002797; initial 0; CHEBI:16541; UniProt P31751 AKT2
- pAktm-PDK1-Takt: symbol mw57a44eb0_ace7_4294_905a_219e87d3c281; initial 0; CHEBI:16541; UniProt P31751 AKT2; UniProt O15530 PDPK1
- Aktm-PDK1-Takt: symbol mwd746a5d5_5e65_4a4c_9f84_0e4a3cb7d2fc; initial 0; CHEBI:16541; UniProt P31751 AKT2; UniProt O15530 PDPK1
- pAkt_total: symbol mwa6994523_5d45_4000_af0c_3e94073bf183; initial 0; UniProt P31751 AKT2
- pRaf1active: symbol mwdf92bdc0_f426_45b0_9ad0_876521f41312; initial 0; UniProt P04049 RAF1
- STAT3c: symbol mw13abe2a6_9905_40e5_8c23_3fc8834b572a; initial 2; UniProt P40763 STAT3
- pEGF-EGFR2-STAT3c: symbol mw2fd710a6_7fe2_4484_bca6_59c187bade8b; initial 0; UniProt P01133 EGF; UniProt P00533 EGFR; UniProt P40763 STAT3
- pSTAT3c: symbol mwb6a9aa2c_62e7_410f_9c33_dbe36dfcc4af; initial 0; UniProt P40763 STAT3
- pEGF-EGFR2-pSTAT3c: symbol mw341082a0_8017_4cc7_9d00_b1211a196072; initial 0; UniProt P01133 EGF; UniProt P00533 EGFR; UniProt P40763 STAT3
- PP1: symbol mwcea1f1c1_2f85_4af1_98ea_ef14cf580c09; initial 0.5; UniProt P60484 PTEN
- pSTAT3c-PP1: symbol mwdc34472c_a6f9_4002_951d_e0e8da64eb42; initial 0; UniProt P40763 STAT3; UniProt P60484 PTEN
- pSTAT3c-pSTAT3c-PP1: symbol mw472d5cb9_120e_4f60_bbae_1ae2552837dd; initial 0; UniProt P40763 STAT3; UniProt P60484 PTEN
- pSTAT3c-pSTAT3c: symbol mw4f575c55_7dff_45d7_94ad_cda9621d5b63; initial 0; UniProt P40763 STAT3
- STAT3c-pSTAT3c: symbol mwd2c465fb_eea7_499a_8ea4_f318a64cb9ee; initial 0; UniProt P40763 STAT3
- pSTAT3n-pSTAT3n: symbol mw4110f531_7513_4786_8896_7c9d969ff558; initial 0; UniProt P40763 STAT3
- pSTAT3n: symbol mwe3fd7f65_b0d1_44d9_b6f3_d2f7d332f664; initial 0; UniProt P40763 STAT3
- PP2: symbol mw0e1be972_fded_4bff_a93d_091ec942485f; initial 0.6; UniProt O14781
- pSTAT3n-pSTAT3n-PP2: symbol mw0facb8f2_95cf_4ddf_a959_b24ba64f320b; initial 0; UniProt P40763 STAT3; UniProt O14781
- STAT3n-pSTAT3n: symbol mw9686f53e_d343_45fd_b441_9c992219546a; initial 0; UniProt P40763 STAT3
- STAT3n: symbol mw960bddeb_e567_46dd_b2f3_ed5e6a5c7972; initial 0; UniProt P40763 STAT3
- pSTAT3n-PP2: symbol mw8c85ff7f_6368_4b11_a2ed_ce83481b55e6; initial 0; UniProt P40763 STAT3; UniProt O14781
- pEGF-EGFR2-STAT3c-cbl: symbol mw9da19d39_6d91_41d0_b101_f7748391705a; initial 0; UniProt P01133 EGF; UniProt P00533 EGFR; UniProt P22681 CBL; UniProt P40763 STAT3
- pEGF-EGFR2-STAT3c-cbl-EPn: symbol mw741407c8_029b_44ed_9799_02eb9d90ec9a; initial 0; UniProt P01133 EGF; UniProt P00533 EGFR; UniProt P22681 CBL; UniProt P40763 STAT3; UniProt Q9Y6I3 EPN1
- pEGF-EGFR2-PI3K-cbl: symbol mwbedcc124_dbf3_41ab_989e_6b0900d7590a; initial 0; UniProt P01133 EGF; UniProt P00533 EGFR; UniProt Q8NEB9 PIK3C3; UniProt O00459 PIK3R2; UniProt P22681 CBL
- pEGF-EGFR2-PI3K-cbl-EPn: symbol mw71d03aab_fcb6_4f78_a788_48f183d0b931; initial 0; UniProt P01133 EGF; UniProt P00533 EGFR; UniProt Q8NEB9 PIK3C3; UniProt O00459 PIK3R2; UniProt P22681 CBL; UniProt Q9Y6I3 EPN1

Reactions
1. r1: EGF + EGFR <=> EGF-EGFR
   modifiers: EGF, EGFR, EGF-EGFR
   rate = mw575f7f49_3663_47f1_b492_5b92c1c4345d * mwe2fff28d_182c_4a1c_9882_f17774c0958a * mw93907b2d_53db_4080_9e3f_3eb304441ab9 - mw53c64fd3_9a1c_4947_a734_74a73554964c * mw7eacabf9_d68c_491a_aba2_ec0809a8ecc8
   with mw575f7f49_3663_47f1_b492_5b92c1c4345d (k1) = 100, mw53c64fd3_9a1c_4947_a734_74a73554964c (k1r) = 0.0038
2. r2: EGF-EGFR + EGF-EGFR <=> EGF-EGFR2
   modifiers: EGF-EGFR, EGF-EGFR2
   rate = mw8cfaf07f_dabe_45de_93cc_ef2c7fd31104 * mw7eacabf9_d68c_491a_aba2_ec0809a8ecc8 * mw7eacabf9_d68c_491a_aba2_ec0809a8ecc8 - mwab52aceb_4b19_4317_b2da_97ccbb973dab * mwa8f2e7b2_0927_4ab4_a817_dddc43bb4fa3
   with mw8cfaf07f_dabe_45de_93cc_ef2c7fd31104 (k2) = 10, mwab52aceb_4b19_4317_b2da_97ccbb973dab (k2r) = 0.02
3. r3: EGF-EGFR2 => pEGF-EGFR2
   modifier: EGF-EGFR2
   rate = mw4004c2ca_d3cb_488e_bb79_1f4e40f0b15a * mwa8f2e7b2_0927_4ab4_a817_dddc43bb4fa3 / (mwe49b9910_4a74_4658_9b34_ce41c0d89825 + mwa8f2e7b2_0927_4ab4_a817_dddc43bb4fa3)
   with mw4004c2ca_d3cb_488e_bb79_1f4e40f0b15a (vmax) = 0.24, mwe49b9910_4a74_4658_9b34_ce41c0d89825 (km) = 13
4. r8: pEGF-EGFR2 + Shc <=> pEGF-EGFR2-Shc
   modifiers: pEGF-EGFR2, Shc, pEGF-EGFR2-Shc
   rate = mwf1697f55_a3f4_4fb6_ae1d_f96f09ad1daa * mwbfcf6773_1915_432c_b1d2_1f246094cc74 * mw3c2e1b43_29ca_491a_93e9_c723a993d6fb - mw880a5942_7549_4466_bd19_0e1768a3a533 * mw5198d3c2_879c_4f0d_b4f8_cd40efe0b1cf
   with mwf1697f55_a3f4_4fb6_ae1d_f96f09ad1daa (k8) = 90, mw880a5942_7549_4466_bd19_0e1768a3a533 (k8r) = 0.6
5. r6: pEGF-EGFR2 + SHP <=> pEGF-EGFR2-SHP2
   modifiers: pEGF-EGFR2, SHP, pEGF-EGFR2-SHP2
   rate = mw7e889122_d26c_4d09_bae4_d313b992dc8e * mwbfcf6773_1915_432c_b1d2_1f246094cc74 * mwe57c3282_5935_405c_8c0b_7fadb7a5de17 - mwff6f49f7_268a_4f08_8d36_3ad8449d7472 * mw954e8fcb_ac0a_459d_8878_f19080208a17
   with mw7e889122_d26c_4d09_bae4_d313b992dc8e (k6) = 3.114, mwff6f49f7_268a_4f08_8d36_3ad8449d7472 (k6r) = 0.2
6. r9: pEGF-EGFR2-Shc => pEGF-EGFR2-pShc
   modifier: pEGF-EGFR2-Shc
   rate = mwe645e76e_bb00_4c22_b25e_a2e77a6aada2 * mw5198d3c2_879c_4f0d_b4f8_cd40efe0b1cf
   with mwe645e76e_bb00_4c22_b25e_a2e77a6aada2 (k9) = 0.5838
7. r7: pEGF-EGFR2-SHP2 => EGF-EGFR2 + SHP
   modifier: pEGF-EGFR2-SHP2
   rate = mwb0744746_88a2_488e_a483_266747a044c6 * mw954e8fcb_ac0a_459d_8878_f19080208a17
   with mwb0744746_88a2_488e_a483_266747a044c6 (k7) = 0.2661
8. r10: pEGF-EGFR2-pShc <=> pEGF-EGFR2 + pShc
   modifiers: pEGF-EGFR2-pShc, pEGF-EGFR2, pShc
   rate = mw9e24066c_51a5_4c7a_af7c_4656155a4eb0 * mwa98802cb_c977_4fe0_9e67_5000904c2c36 - mwab1ef4d4_2acc_4fa2_b07c_fac51fb7bfaf * mwbfcf6773_1915_432c_b1d2_1f246094cc74 * mwa0349407_8187_48fc_9e94_5698ccc4e06d
   with mw9e24066c_51a5_4c7a_af7c_4656155a4eb0 (k10) = 4.481, mwab1ef4d4_2acc_4fa2_b07c_fac51fb7bfaf (k10r) = 0.3
9. r11: pShc + SHP <=> pShc-SHP2
   modifiers: pShc, SHP, pShc-SHP2
   rate = mwc4824ff0_2b51_4d66_ad48_1145f670a6e1 * mwa0349407_8187_48fc_9e94_5698ccc4e06d * mwe57c3282_5935_405c_8c0b_7fadb7a5de17 - mw0f1d282f_1c6b_455c_8254_3760632c6ecc * mwf9999977_6f0e_4e35_9b73_75587f3448e9
   with mwc4824ff0_2b51_4d66_ad48_1145f670a6e1 (k11) = 3.114, mw0f1d282f_1c6b_455c_8254_3760632c6ecc (k11r) = 0.2
10. r12: pShc-SHP2 => Shc + SHP
   modifier: pShc-SHP2
   rate = mw0aa92e25_f9aa_461e_92b8_23b1b5b3ab92 * mwf9999977_6f0e_4e35_9b73_75587f3448e9
   with mw0aa92e25_f9aa_461e_92b8_23b1b5b3ab92 (k12) = 0.2661
11. r13: pShc => Shc
   modifier: pShc
   rate = mw2a4ed8a2_fce4_44a4_adb9_edc24a06b4e1 * mwa0349407_8187_48fc_9e94_5698ccc4e06d
   with mw2a4ed8a2_fce4_44a4_adb9_edc24a06b4e1 (k13) = 0.005
12. r18: pEGF-EGFR2-pShc + Grb2 <=> pEGF-EGFR2-pShc-Grb2
   modifiers: pEGF-EGFR2-pShc, Grb2, pEGF-EGFR2-pShc-Grb2
   rate = mwe879a9ac_4b8d_4c9a_a157_a3751761cf63 * mwa98802cb_c977_4fe0_9e67_5000904c2c36 * mwf430a579_ecbf_48ba_80c2_06e455808f2a - mwa18578d7_236f_4939_baca_52259e38fe15 * mw504578d8_96c3_471f_8a7e_8c14e7535d3d
   with mwe879a9ac_4b8d_4c9a_a157_a3751761cf63 (k18) = 3, mwa18578d7_236f_4939_baca_52259e38fe15 (kr18) = 0.1
13. r19: pEGF-EGFR2-pShc-Grb2 + SHP <=> pEGF-EGFR2-pShc-Grb2-SHP2
   modifiers: pEGF-EGFR2-pShc-Grb2, SHP, pEGF-EGFR2-pShc-Grb2-SHP2
   rate = mw289fed85_e6ee_43e6_a69f_77b5f487a452 * mw504578d8_96c3_471f_8a7e_8c14e7535d3d * mwe57c3282_5935_405c_8c0b_7fadb7a5de17 - mw8768b5c7_b227_4825_aa55_a525b0d915c2 * mw45ab688a_6467_4a3e_a779_2118fa84d69e
   with mw289fed85_e6ee_43e6_a69f_77b5f487a452 (k19) = 10, mw8768b5c7_b227_4825_aa55_a525b0d915c2 (kr19) = 1
14. r20: pEGF-EGFR2-pShc-Grb2-SHP2 => EGF-EGFR2 + pShc + Grb2 + SHP
   modifier: pEGF-EGFR2-pShc-Grb2-SHP2
   rate = mwd12a67b3_6d98_40e9_a54b_282a577498eb * mw45ab688a_6467_4a3e_a779_2118fa84d69e
   with mwd12a67b3_6d98_40e9_a54b_282a577498eb (k20) = 2.661
15. r23: pEGF-EGFR2-pShc-Grb2 + SOS <=> pEGF-EGFR2-pShc-Grb2-SOS
   modifiers: pEGF-EGFR2-pShc-Grb2, SOS, pEGF-EGFR2-pShc-Grb2-SOS
   rate = mw6ac313e2_e8a9_42a9_b13a_27e55c1012a2 * mw504578d8_96c3_471f_8a7e_8c14e7535d3d * mw9dcaa655_a755_426e_a3fa_1ad7c3c45575 - mw93f832d7_eefb_43dd_853c_a0d7a76023cf * mwfbda4e09_0cbb_49bc_ae69_f88b7a79ed21
   with mw6ac313e2_e8a9_42a9_b13a_27e55c1012a2 (k23) = 10, mw93f832d7_eefb_43dd_853c_a0d7a76023cf (kr23) = 0.0214
16. r26: Grb2 + SOS <=> Grb2-SOS
   modifiers: Grb2, SOS, Grb2-SOS
   rate = mwbb727dc5_30e8_45f4_9d15_3b34be5c1e93 * mwf430a579_ecbf_48ba_80c2_06e455808f2a * mw9dcaa655_a755_426e_a3fa_1ad7c3c45575 - mw7ae1ee96_563e_4684_bc9a_8f4ef373620e * mw1093b3af_1864_4ba3_a541_6009a9921282
   with mwbb727dc5_30e8_45f4_9d15_3b34be5c1e93 (k26) = 0.1, mw7ae1ee96_563e_4684_bc9a_8f4ef373620e (kr26) = 0.0015
17. r27: pEGF-EGFR2-pShc + Grb2-SOS <=> pEGF-EGFR2-pShc-Grb2-SOS
   modifiers: pEGF-EGFR2-pShc, Grb2-SOS, pEGF-EGFR2-pShc-Grb2-SOS
   rate = mwbc5340b6_06b7_4081_bd0c_e7a397f06a92 * mwa98802cb_c977_4fe0_9e67_5000904c2c36 * mw1093b3af_1864_4ba3_a541_6009a9921282 - mw0df80c0e_c32b_4f90_99bd_e8f90e4c8109 * mwfbda4e09_0cbb_49bc_ae69_f88b7a79ed21
   with mwbc5340b6_06b7_4081_bd0c_e7a397f06a92 (k27) = 10, mw0df80c0e_c32b_4f90_99bd_e8f90e4c8109 (kr27) = 0.045
18. r28: pEGF-EGFR2 + Grb2 <=> pEGF-EGFR2-Grb2
   modifiers: pEGF-EGFR2, Grb2, pEGF-EGFR2-Grb2
   rate = mwc585e0e4_b7e7_4290_8a6d_10fcd9759a2d * mwbfcf6773_1915_432c_b1d2_1f246094cc74 * mwf430a579_ecbf_48ba_80c2_06e455808f2a - mwf44d37d0_fe7f_4e47_bf10_1e734fbc3391 * mwd9462e5b_a272_4b66_ab66_fde9266b1a43
   with mwc585e0e4_b7e7_4290_8a6d_10fcd9759a2d (k28) = 3, mwf44d37d0_fe7f_4e47_bf10_1e734fbc3391 (kr28) = 0.05
19. r29: pEGF-EGFR2-Grb2 + SHP <=> pEGF-EGFR2-Grb2-SHP2
   modifiers: pEGF-EGFR2-Grb2, SHP, pEGF-EGFR2-Grb2-SHP2
   rate = mw3d564c3c_aa54_4c16_90be_662cfcbf8bc8 * mwd9462e5b_a272_4b66_ab66_fde9266b1a43 * mwe57c3282_5935_405c_8c0b_7fadb7a5de17 - mw371642bb_3836_4ded_93a5_68fa9b464896 * mw925b938a_fe73_4664_ba6f_e72e57780891
   with mw3d564c3c_aa54_4c16_90be_662cfcbf8bc8 (k29) = 10, mw371642bb_3836_4ded_93a5_68fa9b464896 (kr29) = 1
20. r30: pEGF-EGFR2-Grb2-SHP2 => EGF-EGFR2 + Grb2 + SHP
   modifier: pEGF-EGFR2-Grb2-SHP2
   rate = mw736e4a7b_4a25_4d32_b96b_b088e3bd41e7 * mw925b938a_fe73_4664_ba6f_e72e57780891
   with mw736e4a7b_4a25_4d32_b96b_b088e3bd41e7 (k30) = 2.661
21. r31: pEGF-EGFR2-Grb2 + SOS <=> pEGF-EGFR2-Grb2-SOS
   modifiers: pEGF-EGFR2-Grb2, SOS, pEGF-EGFR2-Grb2-SOS
   rate = mw084cd67b_f328_48a7_8e16_1d6256c8c137 * mwd9462e5b_a272_4b66_ab66_fde9266b1a43 * mw9dcaa655_a755_426e_a3fa_1ad7c3c45575 - mw43f177dc_f522_4dd1_b8e5_21b2b8fdfdba * mwf8cc7834_bf4f_4ccd_8235_d0890badf0f6
   with mw084cd67b_f328_48a7_8e16_1d6256c8c137 (k31) = 10, mw43f177dc_f522_4dd1_b8e5_21b2b8fdfdba (kr31) = 0.06
22. r32: pEGF-EGFR2 + Grb2-SOS <=> pEGF-EGFR2-Grb2-SOS
   modifiers: pEGF-EGFR2, Grb2-SOS, pEGF-EGFR2-Grb2-SOS
   rate = mwfa6a58ab_0ca5_4c05_92b0_870593ac135d * mwbfcf6773_1915_432c_b1d2_1f246094cc74 * mw1093b3af_1864_4ba3_a541_6009a9921282 - mwb9547c37_09b7_4258_95ab_8039d4088298 * mwf8cc7834_bf4f_4ccd_8235_d0890badf0f6
   with mwfa6a58ab_0ca5_4c05_92b0_870593ac135d (k32) = 2.734, mwb9547c37_09b7_4258_95ab_8039d4088298 (kr32) = 0.025
23. r35: pEGF-EGFR2-pShc-Grb2-SOS + Ras-GDP <=> pEGF-EGFR2-pShc-Grb2-SOS-Ras-GDP
   modifiers: pEGF-EGFR2-pShc-Grb2-SOS, Ras-GDP, pEGF-EGFR2-pShc-Grb2-SOS-Ras-GDP
   rate = mw7e09242b_bd80_4af0_90c8_e0cddace89fe * mwfbda4e09_0cbb_49bc_ae69_f88b7a79ed21 * mw8f5a7b5c_ca4c_4a4c_85b1_e5d640c426bf - mw2dfc8a19_1792_4e12_af38_8bfbda31a577 * mwf40d6176_abfc_4a30_886f_83a19fcffc48
   with mw7e09242b_bd80_4af0_90c8_e0cddace89fe (k35) = 202.9, mw2dfc8a19_1792_4e12_af38_8bfbda31a577 (kr35) = 0.18
24. r39: Ras-GTP => Ras-GDP
   modifier: Ras-GTP
   rate = mw553c0b3c_af7f_4309_8c61_0f1e2c32347c * mwa54a9c38_c98b_45e5_8432_4119fb777e44
   with mw553c0b3c_af7f_4309_8c61_0f1e2c32347c (k39) = 0.000167
25. r36: pEGF-EGFR2-pShc-Grb2-SOS-Ras-GDP => pEGF-EGFR2-pShc-Grb2-SOS + Ras-GTP
   modifier: pEGF-EGFR2-pShc-Grb2-SOS-Ras-GDP
   rate = mwfc146e94_8070_4727_8416_fb55829068cb * mwf40d6176_abfc_4a30_886f_83a19fcffc48
   with mwfc146e94_8070_4727_8416_fb55829068cb (k36) = 0.1434
26. r38: pEGF-EGFR2-Grb2-SOS-Ras-GDP => pEGF-EGFR2-Grb2-SOS + Ras-GTP
   modifier: pEGF-EGFR2-Grb2-SOS-Ras-GDP
   rate = mw26688d02_8ab9_4123_89c4_022b981cb72c * mw28464aad_8013_4a23_ae09_a406954859a6
   with mw26688d02_8ab9_4123_89c4_022b981cb72c (k38) = 0.1434
27. r37: pEGF-EGFR2-Grb2-SOS + Ras-GDP <=> pEGF-EGFR2-Grb2-SOS-Ras-GDP
   modifiers: pEGF-EGFR2-Grb2-SOS, Ras-GDP, pEGF-EGFR2-Grb2-SOS-Ras-GDP
   rate = mw5639395a_a5cd_46dd_81b8_30fe72400a2e * mwf8cc7834_bf4f_4ccd_8235_d0890badf0f6 * mw8f5a7b5c_ca4c_4a4c_85b1_e5d640c426bf - mw9cc637fe_d9ca_47d2_a4dc_66009d458094 * mw28464aad_8013_4a23_ae09_a406954859a6
   with mw5639395a_a5cd_46dd_81b8_30fe72400a2e (k37) = 202.9, mw9cc637fe_d9ca_47d2_a4dc_66009d458094 (kr37) = 0.18
28. r40: Ras-GTP + Ras-GAP <=> Ras-GTP-Ras-GAP
   modifiers: Ras-GTP, Ras-GAP, Ras-GTP-Ras-GAP
   rate = mw19173345_925d_427b_8658_add0978e5931 * mwa54a9c38_c98b_45e5_8432_4119fb777e44 * mw7cff9a0e_094d_498e_bf7f_7b162c61d63a - mw9f6790d7_19ce_41d9_b4de_a1658c047501 * mwdf82303e_323f_4c51_a858_56a59233cd98
   with mw19173345_925d_427b_8658_add0978e5931 (k40) = 2.854, mw9f6790d7_19ce_41d9_b4de_a1658c047501 (kr40) = 0.96
29. r41: Ras-GTP-Ras-GAP => Ras-GDP + Ras-GAP
   modifier: Ras-GTP-Ras-GAP
   rate = mw23e16d40_acbb_4658_a336_be5d0b0dd86a * mwdf82303e_323f_4c51_a858_56a59233cd98
   with mw23e16d40_acbb_4658_a336_be5d0b0dd86a (k41) = 7.76
30. r42: pEGF-EGFR2 + Ras-GAP <=> pEGF-EGFR2-Ras-GAP
   modifiers: pEGF-EGFR2, Ras-GAP, pEGF-EGFR2-Ras-GAP
   rate = mw10c97b8e_72aa_4f56_b3b9_c94baad7e213 * mwbfcf6773_1915_432c_b1d2_1f246094cc74 * mw7cff9a0e_094d_498e_bf7f_7b162c61d63a - mw0b6eb5f7_b133_4b3d_bf15_9fd6c2e9332d * mwd39388fd_4f85_4d1c_b2a3_37857c595a2d
   with mw10c97b8e_72aa_4f56_b3b9_c94baad7e213 (k42) = 0.1, mw0b6eb5f7_b133_4b3d_bf15_9fd6c2e9332d (kr42) = 0.01
31. r43: pEGF-EGFR2-Ras-GAP + Ras-GTP <=> pEGF-EGFR2-Ras-GAP-Ras-GTP
   modifiers: pEGF-EGFR2-Ras-GAP, Ras-GTP, pEGF-EGFR2-Ras-GAP-Ras-GTP
   rate = mwe483687f_b591_4c42_9abc_7ea9f47470bf * mwd39388fd_4f85_4d1c_b2a3_37857c595a2d * mwa54a9c38_c98b_45e5_8432_4119fb777e44 - mwcf964aba_9db6_46c5_b687_beafc5d89169 * mwd7bf31ba_b05c_4c45_bb2f_6a2468a2a507
   with mwe483687f_b591_4c42_9abc_7ea9f47470bf (k43) = 2.845, mwcf964aba_9db6_46c5_b687_beafc5d89169 (kr43) = 0.96
32. r44: pEGF-EGFR2-Ras-GAP-Ras-GTP => pEGF-EGFR2-Ras-GAP + Ras-GDP
   modifier: pEGF-EGFR2-Ras-GAP-Ras-GTP
   rate = mwb881f20a_cf8a_493a_aa84_59ee90f26dd9 * mwd7bf31ba_b05c_4c45_bb2f_6a2468a2a507
   with mwb881f20a_cf8a_493a_aa84_59ee90f26dd9 (k44) = 7.76
33. r45: pEGF-EGFR2-Ras-GAP + SHP <=> pEGF-EGFR2-Ras-GAP-SHP2
   modifiers: pEGF-EGFR2-Ras-GAP, SHP, pEGF-EGFR2-Ras-GAP-SHP2
   rate = mwb4c6ed27_c7ec_438f_bafd_4a09a9f356f1 * mwd39388fd_4f85_4d1c_b2a3_37857c595a2d * mwe57c3282_5935_405c_8c0b_7fadb7a5de17 - mwba77a9ba_078d_4ec6_a8b8_d7042a2cefe7 * mwbf5cb039_b830_4282_aa22_a3dda6272ec1
   with mwb4c6ed27_c7ec_438f_bafd_4a09a9f356f1 (k45) = 3.114, mwba77a9ba_078d_4ec6_a8b8_d7042a2cefe7 (kr45) = 0.2
34. r46: pEGF-EGFR2-Ras-GAP-SHP2 => EGF-EGFR2 + Ras-GAP + SHP
   modifier: pEGF-EGFR2-Ras-GAP-SHP2
   rate = mwe1743f7b_ca2c_47d4_91d7_aed2748d98c5 * mwbf5cb039_b830_4282_aa22_a3dda6272ec1
   with mwe1743f7b_ca2c_47d4_91d7_aed2748d98c5 (k46) = 2.661
35. r47: Raf1 + Ras-GTP <=> Raf1-Ras-GTP
   modifiers: Raf1, Ras-GTP, Raf1-Ras-GTP
   rate = mw9f1dbbe6_8aa3_4180_bcea_04343649d7ba * mw66ac98c4_7e7b_4071_954d_43eb17584220 * mwa54a9c38_c98b_45e5_8432_4119fb777e44 - mwdf20ff60_f0b7_4c2a_b393_586ec1337e67 * mw83de7813_4941_45a6_a320_a551165bf22a
   with mw9f1dbbe6_8aa3_4180_bcea_04343649d7ba (k47) = 1.75, mwdf20ff60_f0b7_4c2a_b393_586ec1337e67 (kr47) = 0.05
36. r48: Raf1-Ras-GTP => Raf1active + Ras-GTP
   modifier: Raf1-Ras-GTP
   rate = mw91f2ca92_9556_4fb8_ae12_0b72f3e3f261 * mw83de7813_4941_45a6_a320_a551165bf22a
   with mw91f2ca92_9556_4fb8_ae12_0b72f3e3f261 (k48) = 0.7624
37. r49: Raf1active + MEK <=> Raf1active-MEK
   modifiers: Raf1active, MEK, Raf1active-MEK
   rate = mw77c60377_28ae_4aad_b911_5768fc8b824f * mwaff92910_ed3d_40b9_a29c_e4866167e828 * mw0834731b_0477_4217_a53b_30cef851191b - mw2eed2db0_ba78_435b_b2c8_ee91efdba1b4 * mw4628f984_eb87_4922_9760_4975095ce6eb
   with mw77c60377_28ae_4aad_b911_5768fc8b824f (k49) = 4, mw2eed2db0_ba78_435b_b2c8_ee91efdba1b4 (kr49) = 0.01833
38. r50: Raf1active-MEK => Raf1active + pMEK
   modifier: Raf1active-MEK
   rate = mw7e974605_8d9c_4250_8f69_072aab1f24f7 * mw4628f984_eb87_4922_9760_4975095ce6eb
   with mw7e974605_8d9c_4250_8f69_072aab1f24f7 (k50) = 3.5
39. r51: Raf1active + pMEK <=> Raf1active-pMEK
   modifiers: Raf1active, pMEK, Raf1active-pMEK
   rate = mw11cdaca9_941c_4a59_ba2a_3bfeafb65aeb * mwaff92910_ed3d_40b9_a29c_e4866167e828 * mw9b25f809_18a1_4c14_8f4b_cf18e6d93c28 - mw58c37b3e_91e7_445e_846e_77cd0b2320af * mw12ba4000_d452_420c_be63_96d2848aca32
   with mw11cdaca9_941c_4a59_ba2a_3bfeafb65aeb (k51) = 4, mw58c37b3e_91e7_445e_846e_77cd0b2320af (kr51) = 0.01833